AMP biosynthesis via salvage pathway: steps and enzymes across species

Class: Purine metabolism. Curated in 854 organisms.

Members:
- Adenylosuccinate lyase (EC 4.3.2.2), 1 protein: N(6)-(1,2-dicarboxyethyl)-AMP = fumarate + AMP

Sub-pathway: AMP from ADP
Step 1 of 1:
- Adenylate kinase (EC 2.7.4.3), 709 proteins: AMP + ATP = 2 ADP
- Adenylate kinase 1 (EC 2.7.4.3), 2 proteins: AMP + ATP = 2 ADP
- Adenylate kinase 2 (EC 2.7.4.3), 2 proteins: AMP + ATP = 2 ADP

Sub-pathway: AMP from adenine
Step 1 of 1:
- Adenine phosphoribosyltransferase (EC 2.4.2.7), 633 proteins: AMP + diphosphate = 5-phospho-alpha-D-ribose 1-diphosphate + adenine
- Adenine phosphoribosyltransferase 2 (EC 2.4.2.7), 3 proteins: AMP + diphosphate = 5-phospho-alpha-D-ribose 1-diphosphate + adenine
- Adenine phosphoribosyltransferase 1 (EC 2.4.2.7), 3 proteins: AMP + diphosphate = 5-phospho-alpha-D-ribose 1-diphosphate + adenine
- Adenine phosphoribosyltransferase 1, chloroplastic (EC 2.4.2.7), 1 protein: AMP + diphosphate = 5-phospho-alpha-D-ribose 1-diphosphate + adenine
- Adenine phosphoribosyltransferase 3 (EC 2.4.2.7), 1 protein: AMP + diphosphate = 5-phospho-alpha-D-ribose 1-diphosphate + adenine
- Adenine phosphoribosyltransferase 4 (EC 2.4.2.7), 1 protein: AMP + diphosphate = 5-phospho-alpha-D-ribose 1-diphosphate + adenine
- Adenine phosphoribosyltransferase 5 (EC 2.4.2.7), 1 protein: AMP + diphosphate = 5-phospho-alpha-D-ribose 1-diphosphate + adenine
- Probable adenine phosphoribosyltransferase (EC 2.4.2.7), 1 protein: AMP + diphosphate = 5-phospho-alpha-D-ribose 1-diphosphate + adenine

Sub-pathway: AMP from adenosine
Step 1 of 1:
- Adenosine kinase (EC 2.7.1.20), 10 proteins: adenosine + ATP = AMP + ADP + H(+)
- Adenosine kinase (EC 2.7.1.20, 2.7.1.-), 4 proteins: adenosine + ATP = AMP + ADP + H(+); N(6)-methyladenosine + ATP = N(6)-methyl-AMP + ADP + H(+); N(6),N(6)-dimethyladenosine + ATP = N(6),N(6)-dimethyl-AMP + ADP + H(+); N(6)-(dimethylallyl)adenosine + ATP = N(6)-(dimethylallyl)adenosine 5'-phosphate + ADP + H(+)
- Adenosine kinase 1 (EC 2.7.1.20, 2.7.1.-), 1 protein: adenosine + ATP = AMP + ADP + H(+); N(6)-methyladenosine + ATP = N(6)-methyl-AMP + ADP + H(+); N(6),N(6)-dimethyladenosine + ATP = N(6),N(6)-dimethyl-AMP + ADP + H(+); N(6)-(dimethylallyl)adenosine + ATP = N(6)-(dimethylallyl)adenosine 5'-phosphate + ADP + H(+)
- Adenosine kinase 2 (EC 2.7.1.20, 2.7.1.-), 1 protein: adenosine + ATP = AMP + ADP + H(+); N(6)-methyladenosine + ATP = N(6)-methyl-AMP + ADP + H(+); N(6),N(6)-dimethyladenosine + ATP = N(6),N(6)-dimethyl-AMP + ADP + H(+); N(6)-(dimethylallyl)adenosine + ATP = N(6)-(dimethylallyl)adenosine 5'-phosphate + ADP + H(+)
